Organism: Arabidopsis thaliana
Source: PlantGSEA

Genes (54):
AT3G55650 PFK1 LOS2 AT5G63680 PFK2 AT5G08570 AT1G18270 CP12-2 ALDH11A3 GAPB iPGAM2 PFK7 AT3G04050 AT4G26390 FBA6 PGK GAPA-2 FBA1 PGK1 GAPCP-1 PKp3 PFK3 iPGAM1 GAPCP-2 GAPC2
TIM AT3G52990 AT2G36580 GAPC1 ENOC PRK FBA4 AT1G22170 FBA7 ENO1 PFK6 PKP-ALPHA PKP-BETA1 AT3G55810 FBA8 PDE345 AT1G76550 MEE51 PFK4 PFK5 FBA5 AT1G56190 AT5G56350 TPI FBA2
AT1G20950 AT3G25960 GAPA AT1G12000

Set: GLYCOLYSIS_IV_
glycolysis IV (plant cytosol)
Collection: other
